H4C13 (histone cluster 1, H4l)
Signalling relations curated in SPIKE. Organism: Homo sapiens.

- Member of: H4 (family)
- Interacts with: TAF1 (IP) [PMID 16713569]